Regulator: NOS1
Type: protein
Organism: Homo sapiens
Identifier: P29475
Protein name: Nitric oxide synthase 1

Targets:
NOS1 is a component of DGC (complex). PMID 15117830
NOS1 up-regulates the quantity of nitric oxide (small molecule) by chemical modification. PMID 21890489
NOS1 down-regulates the activity of HDAC2 by s-nitrosylation. PMID 19047631